Pentylenetetrazole (part 3 of 3)
Drosophila melanogaster, Comparative Toxicogenomics Database, MeSH D010433

- [Gabapentin co-treated with Pentylenetetrazole] affects the expression of PRAT2 mRNA (PMID 21503142)
- [Pentylenetetrazole co-treated with Vigabatrin] affects the expression of PRDX3 mRNA (PMID 21503142)
- [Pentylenetetrazole co-treated with Vigabatrin] affects the expression of PROM mRNA (PMID 21503142)
- [Pentylenetetrazole co-treated with Vigabatrin] affects the expression of PROSALPHA1 mRNA (PMID 21503142)
- [Pentylenetetrazole co-treated with Vigabatrin] affects the expression of PROSBETA3 mRNA (PMID 21503142)
- [Pentylenetetrazole co-treated with Vigabatrin] affects the expression of PROSBETA4R2 mRNA (PMID 21503142)
- [Pentylenetetrazole co-treated with Vigabatrin] affects the expression of PROSBETA5 mRNA (PMID 21503142)
- [Pentylenetetrazole co-treated with Vigabatrin] affects the expression of PROSBETA6 mRNA (PMID 21503142)
- [Gabapentin co-treated with Pentylenetetrazole] affects the expression of PROSBETA7 mRNA (PMID 21503142)
- [Pentylenetetrazole co-treated with Vigabatrin] affects the expression of PROSBETA7 mRNA (PMID 21503142)
- [Pentylenetetrazole co-treated with Vigabatrin] affects the expression of PRX2 mRNA (PMID 21503142)
- [Gabapentin co-treated with Pentylenetetrazole] affects the expression of PST mRNA (PMID 21503142)
- [Pentylenetetrazole co-treated with Vigabatrin] affects the expression of PST mRNA (PMID 21503142)
- [Pentylenetetrazole co-treated with Vigabatrin] affects the expression of PTEN mRNA (PMID 21503142)
- [Pentylenetetrazole co-treated with Vigabatrin] affects the expression of PUG mRNA (PMID 21503142)
- [Pentylenetetrazole co-treated with Vigabatrin] affects the expression of PXB mRNA (PMID 21503142)
- [Pentylenetetrazole co-treated with Vigabatrin] affects the expression of PYGO mRNA (PMID 21503142)
- [Valproic Acid co-treated with Pentylenetetrazole] affects the expression of PYK mRNA (PMID 21503142)
- [Pentylenetetrazole co-treated with Vigabatrin] affects the expression of PYX mRNA (PMID 21503142)
- [Pentylenetetrazole co-treated with Vigabatrin] affects the expression of QM mRNA (PMID 21503142)
- [Pentylenetetrazole co-treated with Vigabatrin] affects the expression of QPCT mRNA (PMID 21503142)
- [Gabapentin co-treated with Pentylenetetrazole] affects the expression of RAB1 mRNA (PMID 21503142)
- [Pentylenetetrazole co-treated with Vigabatrin] affects the expression of RAB2 mRNA (PMID 21503142)
- [Pentylenetetrazole co-treated with Vigabatrin] affects the expression of RAB8 mRNA (PMID 21503142)
- [Pentylenetetrazole co-treated with Vigabatrin] affects the expression of RAC1 mRNA (PMID 21503142)
- [Pentylenetetrazole co-treated with Vigabatrin] affects the expression of RAN mRNA (PMID 21503142)
- [Pentylenetetrazole co-treated with Vigabatrin] affects the expression of RANBP16 mRNA (PMID 21503142)
- [Pentylenetetrazole co-treated with Vigabatrin] affects the expression of RAS64B mRNA (PMID 21503142)
- [Pentylenetetrazole co-treated with Vigabatrin] affects the expression of RBP2 mRNA (PMID 21503142)
- [Gabapentin co-treated with Pentylenetetrazole] affects the expression of RCC1 mRNA (PMID 21503142)
- [Pentylenetetrazole co-treated with Vigabatrin] affects the expression of RCD5 mRNA (PMID 21503142)
- [Pentylenetetrazole co-treated with Vigabatrin] affects the expression of REF1 mRNA (PMID 21503142)
- [Pentylenetetrazole co-treated with Vigabatrin] affects the expression of REG mRNA (PMID 21503142)
- [Ethosuximide co-treated with Pentylenetetrazole] affects the expression of REGUCALCIN mRNA (PMID 21503142)
- [Gabapentin co-treated with Pentylenetetrazole] affects the expression of REGUCALCIN mRNA (PMID 21503142)
- [Pentylenetetrazole co-treated with Vigabatrin] affects the expression of REGUCALCIN mRNA (PMID 21503142)
- [Pentylenetetrazole co-treated with Vigabatrin] affects the expression of RETM mRNA (PMID 21503142)
- [Pentylenetetrazole co-treated with Vigabatrin] affects the expression of REV1 mRNA (PMID 21503142)
- [Pentylenetetrazole co-treated with Vigabatrin] affects the expression of RGR mRNA (PMID 21503142)
- [Pentylenetetrazole co-treated with Vigabatrin] affects the expression of RH3 mRNA (PMID 21503142)
- [Pentylenetetrazole co-treated with Vigabatrin] affects the expression of RH4 mRNA (PMID 21503142)
- [Gabapentin co-treated with Pentylenetetrazole] affects the expression of RHEB mRNA (PMID 21503142)
- [Pentylenetetrazole co-treated with Vigabatrin] affects the expression of RHEB mRNA (PMID 21503142)
- [Valproic Acid co-treated with Pentylenetetrazole] affects the expression of RHEB mRNA (PMID 21503142)
- [Pentylenetetrazole co-treated with Vigabatrin] affects the expression of RIG mRNA (PMID 21503142)
- [Pentylenetetrazole co-treated with Vigabatrin] affects the expression of ROST mRNA (PMID 21503142)
- [Pentylenetetrazole co-treated with Vigabatrin] affects the expression of RPL10 mRNA (PMID 21503142)
- [Pentylenetetrazole co-treated with Vigabatrin] affects the expression of RPL10AB mRNA (PMID 21503142)
- [Pentylenetetrazole co-treated with Vigabatrin] affects the expression of RPL12 mRNA (PMID 21503142)
- [Pentylenetetrazole co-treated with Vigabatrin] affects the expression of RPL13 mRNA (PMID 21503142)
- [Pentylenetetrazole co-treated with Vigabatrin] affects the expression of RPL21 mRNA (PMID 21503142)
- [Pentylenetetrazole co-treated with Vigabatrin] affects the expression of RPL22 mRNA (PMID 21503142)
- [Pentylenetetrazole co-treated with Vigabatrin] affects the expression of RPL23 mRNA (PMID 21503142)
- [Pentylenetetrazole co-treated with Vigabatrin] affects the expression of RPL24 mRNA (PMID 21503142)
- [Pentylenetetrazole co-treated with Vigabatrin] affects the expression of RPL26 mRNA (PMID 21503142)
- [Pentylenetetrazole co-treated with Vigabatrin] affects the expression of RPL27 mRNA (PMID 21503142)
- [Gabapentin co-treated with Pentylenetetrazole] affects the expression of RPL27A mRNA (PMID 21503142)
- [Pentylenetetrazole co-treated with Vigabatrin] affects the expression of RPL27A mRNA (PMID 21503142)
- [Pentylenetetrazole co-treated with Vigabatrin] affects the expression of RPL30 mRNA (PMID 21503142)
- [Pentylenetetrazole co-treated with Vigabatrin] affects the expression of RPL31 mRNA (PMID 21503142)
- [Valproic Acid co-treated with Pentylenetetrazole] affects the expression of RPL31 mRNA (PMID 21503142)
- [Pentylenetetrazole co-treated with Vigabatrin] affects the expression of RPL32 mRNA (PMID 21503142)
- [Gabapentin co-treated with Pentylenetetrazole] affects the expression of RPL34B mRNA (PMID 21503142)
- [Pentylenetetrazole co-treated with Vigabatrin] affects the expression of RPL35A mRNA (PMID 21503142)
- [Pentylenetetrazole co-treated with Vigabatrin] affects the expression of RPL37A mRNA (PMID 21503142)
- [Pentylenetetrazole co-treated with Vigabatrin] affects the expression of RPL38 mRNA (PMID 21503142)
- [Pentylenetetrazole co-treated with Vigabatrin] affects the expression of RPL39 mRNA (PMID 21503142)
- [Pentylenetetrazole co-treated with Vigabatrin] affects the expression of RPL40 mRNA (PMID 21503142)
- [Gabapentin co-treated with Pentylenetetrazole] affects the expression of RPL5 mRNA (PMID 21503142)
- [Pentylenetetrazole co-treated with Vigabatrin] affects the expression of RPL5 mRNA (PMID 21503142)
- [Pentylenetetrazole co-treated with Vigabatrin] affects the expression of RPL6 mRNA (PMID 21503142)
- [Gabapentin co-treated with Pentylenetetrazole] affects the expression of RPL7 mRNA (PMID 21503142)
- [Gabapentin co-treated with Pentylenetetrazole] affects the expression of RPL9 mRNA (PMID 21503142)
- [Pentylenetetrazole co-treated with Vigabatrin] affects the expression of RPN12R mRNA (PMID 21503142)
- [Pentylenetetrazole co-treated with Vigabatrin] affects the expression of RPS10B mRNA (PMID 21503142)
- [Pentylenetetrazole co-treated with Vigabatrin] affects the expression of RPS13 mRNA (PMID 21503142)
- [Pentylenetetrazole co-treated with Vigabatrin] affects the expression of RPS14A mRNA (PMID 21503142)
- [Pentylenetetrazole co-treated with Vigabatrin] affects the expression of RPS14B mRNA (PMID 21503142)
- [Pentylenetetrazole co-treated with Vigabatrin] affects the expression of RPS15AA mRNA (PMID 21503142)
- [Pentylenetetrazole co-treated with Vigabatrin] affects the expression of RPS23 mRNA (PMID 21503142)
- [Gabapentin co-treated with Pentylenetetrazole] affects the expression of RPS26 mRNA (PMID 21503142)
- [Pentylenetetrazole co-treated with Vigabatrin] affects the expression of RPS26 mRNA (PMID 21503142)
- [Gabapentin co-treated with Pentylenetetrazole] affects the expression of RPS27 mRNA (PMID 21503142)
- [Gabapentin co-treated with Pentylenetetrazole] affects the expression of RPS28B mRNA (PMID 21503142)
- [Pentylenetetrazole co-treated with Vigabatrin] affects the expression of RPS28B mRNA (PMID 21503142)
- [Gabapentin co-treated with Pentylenetetrazole] affects the expression of RPS29 mRNA (PMID 21503142)
- [Pentylenetetrazole co-treated with Vigabatrin] affects the expression of RPS29 mRNA (PMID 21503142)
- [Pentylenetetrazole co-treated with Vigabatrin] affects the expression of RPS3 mRNA (PMID 21503142)
- [Pentylenetetrazole co-treated with Vigabatrin] affects the expression of RPS30 mRNA (PMID 21503142)
- [Pentylenetetrazole co-treated with Vigabatrin] affects the expression of RPS3A mRNA (PMID 21503142)
- [Gabapentin co-treated with Pentylenetetrazole] affects the expression of RPS5A mRNA (PMID 21503142)
- [Pentylenetetrazole co-treated with Vigabatrin] affects the expression of RPS5A mRNA (PMID 21503142)
- [Pentylenetetrazole co-treated with Vigabatrin] affects the expression of RPS7 mRNA (PMID 21503142)
- [Pentylenetetrazole co-treated with Vigabatrin] affects the expression of RPS8 mRNA (PMID 21503142)
- [Pentylenetetrazole co-treated with Vigabatrin] affects the expression of RPT2 mRNA (PMID 21503142)
- [Pentylenetetrazole co-treated with Vigabatrin] affects the expression of RPT5 mRNA (PMID 21503142)
- [Pentylenetetrazole co-treated with Vigabatrin] affects the expression of RRP45 mRNA (PMID 21503142)
- [Pentylenetetrazole co-treated with Vigabatrin] affects the expression of RSD mRNA (PMID 21503142)
- [Pentylenetetrazole co-treated with Vigabatrin] affects the expression of S6KL mRNA (PMID 21503142)
- [Pentylenetetrazole co-treated with Vigabatrin] affects the expression of SALS mRNA (PMID 21503142)
- [Valproic Acid co-treated with Pentylenetetrazole] affects the expression of SALS mRNA (PMID 21503142)
- [Pentylenetetrazole co-treated with Vigabatrin] affects the expression of SANTA-MARIA mRNA (PMID 21503142)
- [Pentylenetetrazole co-treated with Vigabatrin] affects the expression of SAP-R mRNA (PMID 21503142)
- [Pentylenetetrazole co-treated with Vigabatrin] affects the expression of SARA mRNA (PMID 21503142)
- [Pentylenetetrazole co-treated with Vigabatrin] affects the expression of SC2 mRNA (PMID 21503142)
- [Pentylenetetrazole co-treated with Vigabatrin] affects the expression of SCM mRNA (PMID 21503142)
- [Valproic Acid co-treated with Pentylenetetrazole] affects the expression of SCP1 mRNA (PMID 21503142)
- [Gabapentin co-treated with Pentylenetetrazole] affects the expression of SCSALPHA1 mRNA (PMID 21503142)
- [Pentylenetetrazole co-treated with Vigabatrin] affects the expression of SCSALPHA1 mRNA (PMID 21503142)
- [Gabapentin co-treated with Pentylenetetrazole] affects the expression of SCSBETAA mRNA (PMID 21503142)
- [Pentylenetetrazole co-treated with Vigabatrin] affects the expression of SCSBETAA mRNA (PMID 21503142)
- [Gabapentin co-treated with Pentylenetetrazole] affects the expression of SDT mRNA (PMID 21503142)
- [Pentylenetetrazole co-treated with Vigabatrin] affects the expression of SEC15 mRNA (PMID 21503142)
- [Pentylenetetrazole co-treated with Vigabatrin] affects the expression of SEC31 mRNA (PMID 21503142)
- [Pentylenetetrazole co-treated with Vigabatrin] affects the expression of SEC6 mRNA (PMID 21503142)
- [Pentylenetetrazole co-treated with Vigabatrin] affects the expression of SEC61BETA mRNA (PMID 21503142)
- [Pentylenetetrazole co-treated with Vigabatrin] affects the expression of SELG mRNA (PMID 21503142)
- [Gabapentin co-treated with Pentylenetetrazole] affects the expression of SERCA mRNA (PMID 21503142)
- [Pentylenetetrazole co-treated with Vigabatrin] affects the expression of SERCA mRNA (PMID 21503142)
- [Gabapentin co-treated with Pentylenetetrazole] affects the expression of SHG mRNA (PMID 21503142)
- [Pentylenetetrazole co-treated with Vigabatrin] affects the expression of SHG mRNA (PMID 21503142)
- [Pentylenetetrazole co-treated with Vigabatrin] affects the expression of SHRB mRNA (PMID 21503142)
- [Pentylenetetrazole co-treated with Vigabatrin] affects the expression of SIP2 mRNA (PMID 21503142)
- [Pentylenetetrazole co-treated with Vigabatrin] affects the expression of SMB mRNA (PMID 21503142)
- [Gabapentin co-treated with Pentylenetetrazole] affects the expression of SMP-30 mRNA (PMID 21503142)
- [Pentylenetetrazole co-treated with Vigabatrin] affects the expression of SMP-30 mRNA (PMID 21503142)
- [Valproic Acid co-treated with Pentylenetetrazole] affects the expression of SMP-30 mRNA (PMID 21503142)
- [Pentylenetetrazole co-treated with Vigabatrin] affects the expression of SMSR mRNA (PMID 21503142)
- [Pentylenetetrazole co-treated with Vigabatrin] affects the expression of SNP mRNA (PMID 21503142)
- [Pentylenetetrazole co-treated with Vigabatrin] affects the expression of SNS mRNA (PMID 21503142)
- [Pentylenetetrazole co-treated with Vigabatrin] affects the expression of SOBP mRNA (PMID 21503142)
- [Pentylenetetrazole co-treated with Vigabatrin] affects the expression of SOD1 mRNA (PMID 21503142)
- [Valproic Acid co-treated with Pentylenetetrazole] affects the expression of SOD1 mRNA (PMID 21503142)
- [Pentylenetetrazole co-treated with Vigabatrin] affects the expression of SOD2 mRNA (PMID 21503142)
- [Pentylenetetrazole co-treated with Vigabatrin] affects the expression of SODH1 mRNA (PMID 21503142)
- [Valproic Acid co-treated with Pentylenetetrazole] affects the expression of SODH1 mRNA (PMID 21503142)
- [Pentylenetetrazole co-treated with Vigabatrin] affects the expression of SODH2 mRNA (PMID 21503142)
- [Pentylenetetrazole co-treated with Vigabatrin] affects the expression of SPE mRNA (PMID 21503142)
- [Pentylenetetrazole co-treated with Vigabatrin] affects the expression of SPN27A mRNA (PMID 21503142)
- [Gabapentin co-treated with Pentylenetetrazole] affects the expression of SPN38F mRNA (PMID 21503142)
- [Pentylenetetrazole co-treated with Vigabatrin] affects the expression of SPN38F mRNA (PMID 21503142)
- [Pentylenetetrazole co-treated with Vigabatrin] affects the expression of SPN42DA mRNA (PMID 21503142)
- [Pentylenetetrazole co-treated with Vigabatrin] affects the expression of SPN42DD mRNA (PMID 21503142)
- [Valproic Acid co-treated with Pentylenetetrazole] affects the expression of SPN42DD mRNA (PMID 21503142)
- [Pentylenetetrazole co-treated with Vigabatrin] affects the expression of SPN43AB mRNA (PMID 21503142)
- [Pentylenetetrazole co-treated with Vigabatrin] affects the expression of SPN47C mRNA (PMID 21503142)
- [Pentylenetetrazole co-treated with Vigabatrin] affects the expression of SQZ mRNA (PMID 21503142)
- [Pentylenetetrazole co-treated with Vigabatrin] affects the expression of SRD mRNA (PMID 21503142)
- [Valproic Acid co-treated with Pentylenetetrazole] affects the expression of SRD mRNA (PMID 21503142)
- [Pentylenetetrazole co-treated with Vigabatrin] affects the expression of SREBP mRNA (PMID 21503142)
- [Pentylenetetrazole co-treated with Vigabatrin] affects the expression of SRP54 mRNA (PMID 21503142)
- [Pentylenetetrazole co-treated with Vigabatrin] affects the expression of SRP54K mRNA (PMID 21503142)
- [Pentylenetetrazole co-treated with Vigabatrin] affects the expression of SRPK mRNA (PMID 21503142)
- [Pentylenetetrazole co-treated with Vigabatrin] affects the expression of SRPK79D mRNA (PMID 21503142)
- [Gabapentin co-treated with Pentylenetetrazole] affects the expression of SSL mRNA (PMID 21503142)
- [Pentylenetetrazole co-treated with Vigabatrin] affects the expression of SSL mRNA (PMID 21503142)
- [Valproic Acid co-treated with Pentylenetetrazole] affects the expression of SSL mRNA (PMID 21503142)
- [Pentylenetetrazole co-treated with Vigabatrin] affects the expression of STAT92E mRNA (PMID 21503142)
- [Pentylenetetrazole co-treated with Vigabatrin] affects the expression of STIM mRNA (PMID 21503142)
- [Pentylenetetrazole co-treated with Vigabatrin] affects the expression of STUB1 mRNA (PMID 21503142)
- [Pentylenetetrazole co-treated with Vigabatrin] affects the expression of SU(VAR)3-7 mRNA (PMID 21503142)
- [Pentylenetetrazole co-treated with Vigabatrin] affects the expression of SV mRNA (PMID 21503142)
- [Gabapentin co-treated with Pentylenetetrazole] affects the expression of SXE2 mRNA (PMID 21503142)
- [Pentylenetetrazole co-treated with Vigabatrin] affects the expression of SXE2 mRNA (PMID 21503142)
- [Valproic Acid co-treated with Pentylenetetrazole] affects the expression of SXE2 mRNA (PMID 21503142)
- [Pentylenetetrazole co-treated with Vigabatrin] affects the expression of SYX17 mRNA (PMID 21503142)
- [Pentylenetetrazole co-treated with Vigabatrin] affects the expression of TAL mRNA (PMID 21503142)
- [Pentylenetetrazole co-treated with Vigabatrin] affects the expression of TCTP mRNA (PMID 21503142)
- [Gabapentin co-treated with Pentylenetetrazole] affects the expression of TEP2 mRNA (PMID 21503142)
- [Pentylenetetrazole co-treated with Vigabatrin] affects the expression of TEP2 mRNA (PMID 21503142)
- [Valproic Acid co-treated with Pentylenetetrazole] affects the expression of TEP2 mRNA (PMID 21503142)
- [Pentylenetetrazole co-treated with Vigabatrin] affects the expression of TFIIA-L mRNA (PMID 21503142)
- [Gabapentin co-treated with Pentylenetetrazole] affects the expression of THOR mRNA (PMID 21503142)
- [Pentylenetetrazole co-treated with Vigabatrin] affects the expression of THOR mRNA (PMID 21503142)
- [Pentylenetetrazole co-treated with Vigabatrin] affects the expression of TIM17A2 mRNA (PMID 21503142)
- [Pentylenetetrazole co-treated with Vigabatrin] affects the expression of TIMP mRNA (PMID 21503142)
- [Valproic Acid co-treated with Pentylenetetrazole] affects the expression of TIMP mRNA (PMID 21503142)
- [Pentylenetetrazole co-treated with Vigabatrin] affects the expression of TIP60 mRNA (PMID 21503142)
- [Valproic Acid co-treated with Pentylenetetrazole] affects the expression of TO mRNA (PMID 21503142)
- [Pentylenetetrazole co-treated with Vigabatrin] affects the expression of TRET1-1 mRNA (PMID 21503142)
- [Gabapentin co-treated with Pentylenetetrazole] affects the expression of TRP mRNA (PMID 21503142)
- [Gabapentin co-treated with Pentylenetetrazole] affects the expression of TRPL mRNA (PMID 21503142)
- [Pentylenetetrazole co-treated with Vigabatrin] affects the expression of TRUS mRNA (PMID 21503142)
- [Pentylenetetrazole co-treated with Vigabatrin] affects the expression of TRXT mRNA (PMID 21503142)
- [Pentylenetetrazole co-treated with Vigabatrin] affects the expression of TSP3A mRNA (PMID 21503142)
- [Pentylenetetrazole co-treated with Vigabatrin] affects the expression of TSP42EA mRNA (PMID 21503142)
- [Pentylenetetrazole co-treated with Vigabatrin] affects the expression of TSP42EG mRNA (PMID 21503142)
- [Pentylenetetrazole co-treated with Vigabatrin] affects the expression of TSP42EP mRNA (PMID 21503142)
- [Pentylenetetrazole co-treated with Vigabatrin] affects the expression of TSPAN31 mRNA (PMID 21503142)
- [Pentylenetetrazole co-treated with Vigabatrin] affects the expression of TWDLE mRNA (PMID 21503142)
- [Pentylenetetrazole co-treated with Vigabatrin] affects the expression of UBA2 mRNA (PMID 21503142)
- [Gabapentin co-treated with Pentylenetetrazole] affects the expression of UBE3A mRNA (PMID 21503142)
- [Pentylenetetrazole co-treated with Vigabatrin] affects the expression of UBE3A mRNA (PMID 21503142)
- [Gabapentin co-treated with Pentylenetetrazole] affects the expression of UBI-P63E mRNA (PMID 21503142)
- [Pentylenetetrazole co-treated with Vigabatrin] affects the expression of UBI-P63E mRNA (PMID 21503142)
- [Valproic Acid co-treated with Pentylenetetrazole] affects the expression of UBI-P63E mRNA (PMID 21503142)
- [Pentylenetetrazole co-treated with Vigabatrin] affects the expression of UGALT mRNA (PMID 21503142)
- [Pentylenetetrazole co-treated with Vigabatrin] affects the expression of UGGT mRNA (PMID 21503142)
- [Pentylenetetrazole co-treated with Vigabatrin] affects the expression of UGP mRNA (PMID 21503142)
- [Pentylenetetrazole co-treated with Vigabatrin] affects the expression of UGT302C1 mRNA (PMID 21503142)
- [Gabapentin co-treated with Pentylenetetrazole] affects the expression of UGT35B1 mRNA (PMID 21503142)
- [Pentylenetetrazole co-treated with Vigabatrin] affects the expression of UGT35B1 mRNA (PMID 21503142)
- [Valproic Acid co-treated with Pentylenetetrazole] affects the expression of UGT35B1 mRNA (PMID 21503142)
- [Pentylenetetrazole co-treated with Vigabatrin] affects the expression of UNC-13-4A mRNA (PMID 21503142)
- [Gabapentin co-treated with Pentylenetetrazole] affects the expression of UNR mRNA (PMID 21503142)
- [Pentylenetetrazole co-treated with Vigabatrin] affects the expression of UP mRNA (PMID 21503142)
- [Pentylenetetrazole co-treated with Vigabatrin] affects the expression of VHA100-2 mRNA (PMID 21503142)
- [Pentylenetetrazole co-treated with Vigabatrin] affects the expression of VHA36-1 mRNA (PMID 21503142)
- [Pentylenetetrazole co-treated with Vigabatrin] affects the expression of VHA55 mRNA (PMID 21503142)
- [Pentylenetetrazole co-treated with Vigabatrin] affects the expression of VHAPPA1-1 mRNA (PMID 21503142)
- [Gabapentin co-treated with Pentylenetetrazole] affects the expression of VIR-1 mRNA (PMID 21503142)
- [Pentylenetetrazole co-treated with Vigabatrin] affects the expression of VIR-1 mRNA (PMID 21503142)
- [Pentylenetetrazole co-treated with Vigabatrin] affects the expression of VPS36 mRNA (PMID 21503142)
- [Gabapentin co-treated with Pentylenetetrazole] affects the expression of WA-CUP mRNA (PMID 21503142)
- [Gabapentin co-treated with Pentylenetetrazole] affects the expression of WAL mRNA (PMID 21503142)
- [Pentylenetetrazole co-treated with Vigabatrin] affects the expression of WAL mRNA (PMID 21503142)
- [Pentylenetetrazole co-treated with Vigabatrin] affects the expression of WOL mRNA (PMID 21503142)
- [Pentylenetetrazole co-treated with Vigabatrin] affects the expression of WRD mRNA (PMID 21503142)
- [Pentylenetetrazole co-treated with Vigabatrin] affects the expression of WSCK mRNA (PMID 21503142)
- [Pentylenetetrazole co-treated with Vigabatrin] affects the expression of XRP1 mRNA (PMID 21503142)
- [Pentylenetetrazole co-treated with Vigabatrin] affects the expression of YATA mRNA (PMID 21503142)
- [Pentylenetetrazole co-treated with Vigabatrin] affects the expression of YELLOW-D2 mRNA (PMID 21503142)
- [Pentylenetetrazole co-treated with Vigabatrin] affects the expression of YELLOW-H mRNA (PMID 21503142)
- [Gabapentin co-treated with Pentylenetetrazole] affects the expression of YIP2 mRNA (PMID 21503142)
- [Pentylenetetrazole co-treated with Vigabatrin] affects the expression of ZN72D mRNA (PMID 21503142)
